GPR75-ASB3 (Homo sapiens): relations recorded in Comparative Toxicogenomics Database

GPR75-ASB3 is affected by Tetrachlorobisphenol A [PMID 31326446]; aflatoxin B1 [PMID 27153756]; cisplatin [PMID 27392435]; doxorubicin [PMID 29803840]; valproic acid [PMID 27188386].